Organism: Pectobacterium atrosepticum (strain SCRI 1043 / ATCC BAA-672) (Erwinia carotovora subsp. atroseptica)

Member: Glycerol-3-phosphate dehydrogenase [NAD(P)+], gene gpsA (ECA0173), UniProt Q6DAT0, EC 1.1.1.94
  dihydroxyacetone phosphate + NADH + H(+) => sn-glycerol 3-phosphate + NAD(+) [RHEA:11092]
  dihydroxyacetone phosphate + NADPH + H(+) => sn-glycerol 3-phosphate + NADP(+) [RHEA:11096]
  Location: Cytoplasm
  Function: Catalyzes the reduction of the glycolytic intermediate dihydroxyacetone phosphate (DHAP) to sn-glycerol 3-phosphate (G3P), the key precursor for phospholipid synthesis.
  Evidence for the pathway: by sequence model

Pathway: glycerophospholipid metabolism (membrane lipid metabolism) in Pectobacterium atrosepticum (strain SCRI 1043 / ATCC BAA-672) (Erwinia carotovora subsp. atroseptica).
